Polypeptide chain elongation in Enterococcus faecalis (strain ATCC 700802 / V583)

Class: Protein biosynthesis

Member: Elongation factor P, gene efp (EF_0287), UniProt Q838Z5
  Location: Cytoplasm
  Function: Involved in peptide bond synthesis. Stimulates efficient translation and peptide-bond synthesis on native or reconstituted 70S ribosomes in vitro. Probably functions indirectly by altering the affinity of the ribosome for aminoacyl-tRNA, thus increasing their reactivity as acceptors for peptidyl transferase.
  Evidence for the pathway: by sequence model
